RHEA:72035: phosphate(in) + ATP(out) + 2 H(+)(out) = phosphate(out) + ATP(in) + 2 H(+)(in)

Left side:
- phosphate [hydrogenphosphate] (inside): CHEBI:43474; formula HO4P, charge -2; SMILES O=P([O-])([O-])O
- ATP [ATP(4−)] (outside): CHEBI:30616; formula C10H12N5O13P3, charge -4; SMILES Nc1ncnc2c1ncn2[C@@H]1O[C@H](COP(=O)([O-])OP(=O)([O-])OP(=O)([O-])[O-])[C@@H](O)[C@H]1O
- 2 x H(+) [hydron] (outside): CHEBI:15378; formula H, charge 1; SMILES [H+]
Right side:
- phosphate [hydrogenphosphate] (outside): CHEBI:43474; formula HO4P, charge -2; SMILES O=P([O-])([O-])O
- ATP [ATP(4−)] (inside): CHEBI:30616; formula C10H12N5O13P3, charge -4; SMILES Nc1ncnc2c1ncn2[C@@H]1O[C@H](COP(=O)([O-])OP(=O)([O-])OP(=O)([O-])[O-])[C@@H](O)[C@H]1O
- 2 x H(+) [hydron] (inside): CHEBI:15378; formula H, charge 1; SMILES [H+]
Reaction SMILES (left to right): O=P([O-])([O-])O.NC1=NC=NC2=C1N=CN2[C@@H]1O[C@H](COP(=O)([O-])OP(=O)([O-])OP(=O)([O-])[O-])[C@@H](O)[C@H]1O.[H+].[H+]>>O=P([O-])([O-])O.NC1=NC=NC2=C1N=CN2[C@@H]1O[C@H](COP(=O)([O-])OP(=O)([O-])OP(=O)([O-])[O-])[C@@H](O)[C@H]1O.[H+].[H+]
Status: approved, transport across a membrane, chemically balanced.

Enzymes curated in Swiss-Prot (10 proteins, 7 organisms):
- Homo sapiens (Human): SLC25A24, Mitochondrial adenyl nucleotide antiporter SLC25A24 (Q6NUK1; experimental; PMID:15123600, PMID:22015608); SLC25A23, Mitochondrial adenyl nucleotide antiporter SLC25A23 (Q9BV35; experimental; PMID:15123600)
- Bos taurus (Bovine): SLC25A24, Mitochondrial adenyl nucleotide antiporter SLC25A24 (A5PJZ1; by similarity)
- Danio rerio (Zebrafish) (Brachydanio rerio): slc25a24, Mitochondrial adenyl nucleotide antiporter SLC25A24 (Q66L49; by similarity)
- Mus musculus (Mouse): Slc25a23, Mitochondrial adenyl nucleotide antiporter SLC25A23 (Q6GQS1; by similarity); Slc25a24, Mitochondrial adenyl nucleotide antiporter SLC25A24 (Q8BMD8; by similarity)
- Oryctolagus cuniculus (Rabbit): SLC25A24, Mitochondrial adenyl nucleotide antiporter SLC25A24 (O18757; by similarity)
- Xenopus laevis (African clawed frog): slc25a24-b, Mitochondrial adenyl nucleotide antiporter SLC25A24-B (Q7T0U6; by similarity); slc25a24-a, Mitochondrial adenyl nucleotide antiporter SLC25A24-A (Q7ZY36; by similarity)
- Xenopus tropicalis (Western clawed frog) (Silurana tropicalis): slc25a24, Mitochondrial adenyl nucleotide antiporter SLC25A24 (Q5XHA0; by similarity)

Literature: PMID:15123600
